Protein: Dennd3 (DENN domain containing 3)
Species: Mus musculus
Database: PhosphoSitePlus regulatory sites
Protein type: GEF; GEF, Rab
UniProt: A2RT67

Modified sites with a known effect (1):
- Y940 phosphorylation: HAASKLAyFDNMKKK | function: molecular association, regulation; protein conformation | protein binding: DENND3 (disrupted) | PMID 28249939
